Cnr2 (MGI:MGI:104650)
GO-CAM causal activity model. Organism: Mus musculus.

Annotated activities:
- Cnr2 acts causally upstream of or within leukocyte chemotaxis [direct assay: PMID 25348153]